Pathway figure: cAMP signaling in the mitochondrial matrix
Paper: Mitochondrial cAMP signaling. Fan Zhang, et al. Cell Mol Life Sci. 2016;73(24):4577-4590. PMC5097110, F3

Caption: cAMP signaling in the mitochondrial matrix. The intra-mitochondrial cAMP-PKA pathway has been proposed to fine-tune metabolism by directly regulating the TCA cycle and respiration. sACs have been found in the mitochondrial matrix and produce cAMP locally in response to the CO2/HCO3− generated by the TCA cycle. The matrix cAMP-PKA cascades are then activated, leading to the phosphorylation of ETC proteins such as Complex I and Complex IV subunits, modulating the OXPHOS and ATP production. In addition, PKA phosphorylation of the ATPase inhibitory factor 1 (IF1) abolishes its ability to bind to and inhibit Complex V. The sACs can also be activated by mitochondrial uptake of Ca2+. Active mechanisms for transporting cAMP into the matrix remain to be identified. To coordinate the OXPHOS and energy needs, the cAMP-PKA pathways outside mitochondria can activate the nuclear CREBs and the downstream transcription factors (PGC-1α, NRF) to promote TFAM (mtTFA) production, mtDNA replication and eventually mitochondrial biogenesis. On the other hand, the matrix cAMP signaling could exert a negative regulation on this process by increasing the PKA phosphorylation-dependent degradation of TFAM
